Pathway figure: Possible metabolic pathway of indole metabolism in vivo
Paper: Unraveling the Dynamics of Host–Microbiota Indole Metabolism: An Investigation of Indole, Indolin-2-one, Isatin, and 3-Hydroxyindolin-2-one. Arnas Kunevičius, et al. Molecules. 2024 Mar;29(5). PMC10934121, F1

Caption: Possible metabolic pathway of indole metabolism in vivo. Adapted from [22,23,31,32]. P450—cytochrome 450, SULT—sulfotransferase, CBR1—carbonyl reductase type 1. CBR3—carbonyl reductase type 3
